N-terminal-L-cysteine (cpd36468) in ModelSEED biochemistry

formula C3H7NORS, charge 1; SMILES *C(=O)[C@@H]([NH3+])CS

Synonyms: (2R)-2-ammonio-3-sulfanylpropanoyl; (2R)-2-azaniumyl-3-sulfanylpropanoyl; L-cysteinyl(1+); L-cysteinyl(1+) group; N-terminal L-cysteine residue; an N-terminal L-cysteinyl-[YedK-protein]; an N-terminal L-cysteinyl-[protein]; an N-terminal [protein]-L-cysteine

MetaCyc N-terminal-L-cysteine, a-YedK-protein-L-cysteine; ChEBI 65250

Formed in:
- H2O + L-methionyl-L-cysteinyl-Protein <=> L-Methionine + N-terminal-L-cysteine (rxn45905)
Consumed in:
- Acetyl-CoA + N-terminal-L-cysteine <=> CoA + H+ + N-terminal-N-Ac-L-cysteine (rxn45056)
- H2O2 + N-terminal-L-cysteine <=> H2O + N-terminal-L-alanine-sulfenate (rxn45099)
- N-terminal-L-cysteine + a single stranded DNA with ring-opened apurinic/apyrimidinic site <=> H2O + H+ + a single stranded DNA-YedK thiazolidine linkage (rxn60174)